MNXR104898: Thiamine kinase

Reaction: H(+) + ADP + thiamine phosphate = ATP + thiamine
Mass and charge balanced.
EC numbers: 2.7.1.89 (thiamine kinase)

The same reaction in each source database:
- BiGG TMK (Thiamine kinase): ADP C10H12N5O10P2 + H+ + Thiamin monophosphate = ATP C10H12N5O13P3 + Thiamin
- KEGG R02134 (ATP:thiamine phosphotransferase): ATP + Thiamine <=> ADP + Thiamin monophosphate
- MetaCyc THIKIN-RXN: thiamine + ATP => H+ + thiamine phosphate + ADP
- Rhea 12012: thiamine + ATP = thiamine phosphate + ADP + H(+)
- ModelSEED rxn01538 (ATP:thiamine phosphotransferase; ATP:thiamin phosphotransferase; R02134; thiamin kinase; thiamin kinase (phosphorylating); thiamin phosphokinase; thiamine kinase): ATP + Thiamin = ADP + Thiamine phosphate
- VMH TMK: ATP + Thiamin => h + ADP + Thiamin monophosphate
- VMH TMKr: ATP + Thiamin => h + ADP + Thiamin monophosphate
